N-acetylneuraminate degradation in Shigella flexneri

Class: Amino-sugar metabolism

Sub-pathway: D-fructose 6-phosphate from N-acetylneuraminate
Step 1 of 5: N-acetylneuraminate lyase, gene nanA (SF3261), UniProt P0A6L6, EC 4.1.3.3
  aceneuramate = aldehydo-N-acetyl-D-mannosamine + pyruvate [RHEA:23296]
  Location: Cytoplasm
  Evidence for the pathway: by sequence model
Step 2 of 5: N-acetylmannosamine kinase, gene nanK (SF3258), UniProt P59437, EC 2.7.1.60
  an N-acyl-D-mannosamine + ATP = an N-acyl-D-mannosamine 6-phosphate + ADP + H(+) [RHEA:23832]
  Evidence for the pathway: by sequence model
Step 3 of 5: N-acetylmannosamine-6-phosphate 2-epimerase, gene nanE (SF3259), UniProt P59442, EC 5.1.3.9
  an N-acyl-D-mannosamine 6-phosphate => an N-acyl-D-glucosamine 6-phosphate [RHEA:23932]
  aldehydo-N-acetyl-D-mannosamine 6-phosphate => N-acetyl-D-glucosamine 6-phosphate [RHEA:25257]
  Function: Epimerase involved in the degradation of sialic acid. Converts N-acetylmannosamine-6-phosphate (ManNAc-6-P) to N-acetylglucosamine-6-phosphate (GlcNAc-6-P).
  Evidence for the pathway: by sequence model
Step 5 of 5: Glucosamine-6-phosphate deaminase, gene nagB (SF0615), UniProt P59688, EC 3.5.99.6
  alpha-D-glucosamine 6-phosphate + H2O = beta-D-fructose 6-phosphate + NH4(+) [RHEA:12172]
  Regulation: Allosterically activated by N-acetylglucosamine 6-phosphate (GlcNAc6P).
  Function: Catalyzes the reversible isomerization-deamination of glucosamine 6-phosphate (GlcN6P) to form fructose 6-phosphate (Fru6P) and ammonium ion.
  Evidence for the pathway: by sequence model
